Pathway: pimeloyl-CoA biosynthesis
Organism: Methanococcus maripaludis (strain DSM 14266 / JCM 13030 / NBRC 101832 / S2 / LL)

Class: Metabolic intermediate metabolism

Sub-pathway: pimeloyl-CoA from pimelate
Step 1 of 1: 6-carboxyhexanoate--CoA ligase, gene bioW (MMP1575), UniProt Q6LWX9, EC 6.2.1.14
  heptanedioate + ATP + CoA = 6-carboxyhexanoyl-CoA + AMP + diphosphate [RHEA:14781]
  Cofactors: Mg(2+)
  Evidence for the pathway: by sequence model
